MNXR173703: long-chain fatty-acyl-CoA hydrolase

Reaction: Long-chain acyl-CoA + H2O = Higher fatty acid + CoA
Not balanced or not checked.
Compounds:
- Long-chain acyl-CoA (MNXM1106157; seedM:cpd12196)
- H2O (WATER; mnx:WATER), H2O, charge 0, SMILES [H]O[H]
- Higher fatty acid (MNXM726859; seedM:cpd00487), C3H5O2*, charge 0, SMILES [*]CCC(=O)O
- CoA (MNXM727276; chebi:57287), C21H32N7O16P3S, charge -4, SMILES CC(C)(COP(=O)([O-])OP(=O)([O-])OC[C@H]1O[C@@H](N2C=NC3=C2N=CN=C3N)[C@H](O)[C@@H]1OP(=O)([O-])[O-])[C@@H](O)C(=O)NCCC(=O)NCCS
EC numbers: 3.1.2.2 (palmitoyl-CoA hydrolase)

The same reaction in each source database:
- ModelSEED rxn16288 (long-chain fatty-acyl-CoA hydrolase; R09450): H2O + Long-chain acyl-CoA = CoA + 2 H+ + Higher fatty acid
